EC 1.14.11.29: hypoxia-inducible factor-proline dioxygenase (BRENDA) (part 3 of 4)

kcat:
- 0.0005 s-1 for hypoxia-inducible factor2alpha C-terminal oxygen-dependent degradation domain-L-proline (pH 7.5, 25°C, PHD3); Homo sapiens [Pappalardi 2011]
- 0.0012 s-1 for hypoxia-inducible factor1alpha C-terminal oxygen-dependent degradation domain-L-proline (pH 7.5, 25°C, PHD3); Homo sapiens [Pappalardi 2011]
- 0.0032 s-1 for hypoxia-inducible factor1alpha C-terminal oxygen-dependent degradation domain-L-proline (pH 7.5, 25°C, PHD2); Homo sapiens [Pappalardi 2011]
- 0.0101 s-1 for hypoxia-inducible factor-L-proline (N-terminal oxygen degradation domain DALTLLAP402AAGDTIISLDYG mutant F413Y in absence of NaCl, pH 7.0, 37°C); Homo sapiens [Pektas 2013]
- 0.0103 s-1 for hypoxia-inducible factor-L-proline (N-terminal oxygen degradation domain DALTLLAP402AAGDTIISLDYG mutant F413Y in presence of 100 mM NaCl, pH 7.0, 37°C); Homo sapiens [Pektas 2013]
- 0.015 s-1 for DLDLEALAPYIPADDDFQL (mutant enzyme T387N, at pH 7.0 and 37°C); Homo sapiens [Pektas 2015]
- 0.017 s-1 for 2-oxoglutarate (mutant enzyme T387N, at pH 7.0 and 37°C); Homo sapiens [Pektas 2015]
- 0.0188 s-1 for hypoxia-inducible factor-L-proline (C-terminal oxygen degradation domain DLDLEALAP564YIPADDDFQL mutant M561A/M568A in absence of NaCl, pH 7.0, 37°C); Homo sapiens [Pektas 2013]
- 0.02 s-1 for hypoxia-inducible factor-L-proline (C-terminal oxygen degradation domain DLDLEALAP564YIPADDDFQL mutant M561A/M568A in presence of 100 mM NaCl, pH 7.0, 37°C); Homo sapiens [Pektas 2013]
- 0.032 s-1 for DLDLEALAPYIPADDDFQL (wild type isoform PHD2, at pH 7.0 and 37°C); Homo sapiens [Pektas 2015]
- 0.038 s-1 for 2-oxoglutarate (wild type isoform PHD2, at pH 7.0 and 37°C); Homo sapiens [Pektas 2015]
- 0.063 s-1 for O2 (mutant enzyme T387N, at pH 7.0 and 37°C); Homo sapiens [Pektas 2015]
- 0.133 s-1 for O2 (wild type isoform PHD2, at pH 7.0 and 37°C); Homo sapiens [Pektas 2015]
- 0.483 s-1 for O2 (mutant enzyme T387A, at pH 7.0 and 37°C); Homo sapiens [Pektas 2015]
- 0.548 s-1 for 2-oxoglutarate (mutant enzyme T387A, at pH 7.0 and 37°C); Homo sapiens [Pektas 2015]
- 0.733 s-1 for DLDLEALAPYIPADDDFQL (mutant enzyme T387A, at pH 7.0 and 37°C); Homo sapiens [Pektas 2015]

kcat/KM:
- 0.0083 mM-1 s-1 for O2 (mutant enzyme T387N, at pH 7.0 and 37°C); Homo sapiens [Pektas 2015]
- 0.25 mM-1 s-1 for O2 (wild type isoform PHD2, at pH 7.0 and 37°C); Homo sapiens [Pektas 2015]
- 0.72 mM-1 s-1 for hypoxia-inducible factor-L-proline (N-terminal oxygen degradation domain DALTLLAP402AAGDTIISLDYG mutant F413Y in absence of NaCl, pH 7.0, 37°C); Homo sapiens [Pektas 2013]
- 0.94 mM-1 s-1 for hypoxia-inducible factor-L-proline (N-terminal oxygen degradation domain DALTLLAP402AAGDTIISLDYG mutant F413Y in presence of 100 mM NaCl, pH 7.0, 37°C); Homo sapiens [Pektas 2013]
- 11.7 mM-1 s-1 for DLDLEALAPYIPADDDFQL (mutant enzyme T387N, at pH 7.0 and 37°C); Homo sapiens [Pektas 2015]
- 18.8 mM-1 s-1 for hypoxia-inducible factor-L-proline (C-terminal oxygen degradation domain DLDLEALAP564YIPADDDFQL mutant M561A/M568A in absence of NaCl, pH 7.0, 37°C); Homo sapiens [Pektas 2013]
- 183 mM-1 s-1 for DLDLEALAPYIPADDDFQL (mutant enzyme T387A, at pH 7.0 and 37°C); Homo sapiens [Pektas 2015]
- 25 mM-1 s-1 for 2-oxoglutarate (mutant enzyme T387N, at pH 7.0 and 37°C); Homo sapiens [Pektas 2015]
- 4.76 mM-1 s-1 for hypoxia-inducible factor-L-proline (C-terminal oxygen degradation domain DLDLEALAP564YIPADDDFQL mutant M561A/M568A in presence of 100 mM NaCl, pH 7.0, 37°C); Homo sapiens [Pektas 2013]
- 40 mM-1 s-1 for DLDLEALAPYIPADDDFQL (wild type isoform PHD2, at pH 7.0 and 37°C); Homo sapiens [Pektas 2015]
- 45 mM-1 s-1 for 2-oxoglutarate (mutant enzyme T387A, at pH 7.0 and 37°C); Homo sapiens [Pektas 2015]
- 45 mM-1 s-1 for 2-oxoglutarate (wild type isoform PHD2, at pH 7.0 and 37°C); Homo sapiens [Pektas 2015]
- 5 mM-1 s-1 for O2 (mutant enzyme T387A, at pH 7.0 and 37°C); Homo sapiens [Pektas 2015]

Function:
- HIF asparaginyl hydroxylase, EC 1.14.11.30, is strikingly more sensitive to peroxide than the HIF prolyl hydroxylases; Homo sapiens [Masson 2012]
- modeling of the dynamic regulation of HIF-1alpha transcriptional activity by the hydroxylase. HIF-1alpha stabilisation and transcriptional activity is dependent on oxygen tension; Homo sapiens [Nguyen 2013]
- drug target prolyl 4-hydroxylase domain protein 3 (PHD3) overexpression has therapeutic potential in treatment of obstructive sleep apnea and intermittent hypoxia induced cardiovascular fibrosis; Mus musculus [Tong 2019]
- evolution (PHD3 belongs to Fe2+/2-oxoglutarate-dependent oxygenase family); Homo sapiens [Geng 2011]
- evolution (the enzyme belongs to the HIF-PHD family of dioxygenases); Mus musculus [Taylor 2014]
- evolution (the enzyme belongs to the of the 2-oxoglutarate- and iron-dependent dioxygenase family of enzymes); Homo sapiens [Pappalardi 2011]
- malfunction (PHD2 knockdown causes a marked reduction of erythropoietin (EPO) production. HIF seems not to be involved in this process); Homo sapiens [Sun 2015]
- malfunction (hypoxia-inducible factor prolyl hydroxylase 2 knockdown leads to a less sustained activation of epidermal growth factor receptor and its downstream signaling pathways); Homo sapiens [Kozlova 2017]
- malfunction (inactivation of Phd2 in endothelial cells specifically results in severe pulmonary hypertension but not polycythemia and is associated with abnormal muscularization of peripheral pulmonary arteries and right ventricular hypertrophy); Mus musculus [Kapitsinou 2016]
- malfunction (isoform PHD3 silencing leads to downregulation of most glycolytic enzymes from glucose transport to lactate production supported by the reduction in extracellular acidification and lactate production and increase in cellular oxygen consumption rate); Homo sapiens [Miikkulainen 2017]
- malfunction (macrophages deficient in PHD3 have decreased levels of stress-induced apoptosis. The antiapoptotic effects of PHD3 knockout are independent of alterations in HIF and instead, appear to occur via reduced expression of Angptl2, an extracellular protein that is structurally similar to angiopoietins. Hypoxia-dependent PHD3 inhibition in macrophages promotes cell survival through the activation of HIF-dependent adaptive pathways and HIF-independent antiapoptotic pathways, including decreased expression of Angptl2, impact of altered PHD3 expression/activity on macrophage function, schematic overview); Mus musculus [Taylor 2014]
- malfunction (silencing FIH, EC 1.14.11.30, under conditions where prolyl hydroxylase, is inhibited results in increased HIF-1alpha transcriptional activity, but paradoxically decreases HIF-1alpha stability); Homo sapiens [Nguyen 2013]
- malfunction the gene expression of p50 is reduced in the PHD2 knockdown cells, while the protein amount and the subcellular distribution of p65 are not changed in the PHD2 knockdown cells. The transactivation activity of NFkappaB is consequently decreased in the PHD2 knockdown cells. The expression levels of HIF target genes GLUT1 and VEGF-A is significantly upregulated in the PHD2 knockdown cells. The gene expression of BNIP3 is decreased. The influence of PHD2 knockdown on the gene expression of HIF-1alpha, HIF-2alpha, and p50 is not caused by off-target effect; Homo sapiens [Sun 2014]
- metabolism (PDH2 regulates hypoxia-inducible factor (HIF)-independent pathways, as well as the degradation pathway of HIFalpha. HIF-2alpha does not play a major role in the regulation of erythropoietin (EPO) expression by PHD2); Homo sapiens [Sun 2015]
- metabolism (PHD isoforms have a differential contribution in controlling hypoxia-inducible factor (HIF)-alpha degradation and activity); Homo sapiens, Rattus norvegicus [Li 2015]
- metabolism (PHD isoforms have a differential contribution in controlling hypoxia-inducible factor (HIF)-alpha degradation and activity. Hydroxylases are key oxygen sensors expressed in all cells that regulate the adaptive response to hypoxia and promote a return to oxygen homeostasis. Complex crosstalk exists between inflammatory and hypoxic signaling pathways); Mus musculus [Taylor 2014]
- metabolism (hypoxia and oxidant stress can interact functionally as distinct regulators of HIF transcriptional output involving the enzyme. Oxidant stress activates hypoxia pathways through the inactivation of the oxygen-sensing hypoxia-inducible factor prolyl and asparaginyl hydroxylases); Homo sapiens [Masson 2012]
- metabolism (isoforms PHD2 and 3 inhibit IkappaB kinase and decrease the activity of the nuclear factor-kappaB pathway. Isoform PHD2 also acts as a negative regulator of nuclear factor-kappaB during arteriogenesis); Drosophila melanogaster [Wang 2015]
- metabolism (isoforms PHD2 and 3 inhibit IkappaB kinase and decrease the activityof the nuclear factor-kappaB pathway. Isoform PHD2 also acts as a negative regulator of nuclear factor-kappaB during arteriogenesis); Caenorhabditis elegans [Wang 2015]
- metabolism (optimal HIF-1alpha transcriptional activity requires sequential inhibition of both prolyl- and asparaginyl-hydroxylases); Homo sapiens [Nguyen 2013]
- metabolism HIF protein stability is controlled by the oxygen sensing prolyl hydroxylase domain enzymes. Hypoxia-induced HIF signalling, mathematical modelling of the pathway, temporal dynamics of the HIF response to hypoxia, and molecular interaction map for the HIF network, overview. The hypoxia inducible factor is switched on and promotes adaptation to hypoxia by upregulatinggenes involved in angiogenesis, erythropoiesis and glycolysis; Homo sapiens [Cavadas 2013]
- PHD has a higher affinity for oxygen than FIH, EC 1.14.11.30; Homo sapiens [Cavadas 2013]
- physiological function (HIF (hypoxia-inducible factor) is a transcription factor that plays a pivotal role in cellular adaptation to changes in oxygen availability. In the presence of oxygen, HIF is targeted for destruction by an E3 ubiquitin ligase containing the von Hippel-Lindau tumor suppressor protein (pVHL). Human pVHL binds to a short HIF-derived peptide when a conserved proline residue at the core of this peptide is hydroxylated. This protein modifiation may play a key role in mammalian oxygen sensing); Homo sapiens [Ivan 2001]
- physiological function (HIF prolyl-4-hydroxylase 2 regulates the hypoxia inducible transcription factor by hydroxylating two conserved prolyl residues in N-terminal oxygen degradation domain and C-terminal oxygen degradation domain of HIF-1alpha, the enzyme PHD2 prefers the C-terminal oxygen degradation domain by 20fold over the N-terminal, loop closure is the dominant contributor to substrate selectivity in PHD2); Homo sapiens [Pektas 2013]
- physiological function (PHD2 controls the expression of many of the pro-catabolic and inflammatory genes that are known to be involved with the degenerative cascade and matrix breakdown. Prolyl-4-hydroxylase domain protein 2 controls NF-kappaB/p65 transactivation and enhances the catabolic effects of inflammatory cytokines on cells of the nucleus pulposus, regulatory mechanism of PHD2 function and expression under inflammatory conditions in the nucleus pulposus, overview. PHD2 controls TNF-alpha effects by positively regulating NF-kappaB signaling, whereas NF-kappaB mediates cytokine-dependent PHD2 expression. PHD2 and NF-kappaB form a functional circuit that promotes the catabolic effects of TNF-alpha in the intervertebral disc. PHD2 is a potent regulator of the catabolic activities of TNF-alpha, silencing of PHD2 significantly decreases TNF-alpha-induced expression of catabolic markers including SDC4, MMP-3, MMP-13, and ADAMTS5, as well as several inflammatory cytokines and chemokines, while partially restoring aggrecan and collagen II expression); Homo sapiens, Rattus norvegicus [Li 2015]
- physiological function (enzyme PHD2 is to mediate the oxygen-dependent degradation of the labile alpha-subunit of hypoxia-inducible factor (HIF). In the erythropoietin (EPO)-producing human HCC cell line HepG2, PHD2 maintains the expression of hepatocyte nuclear factor-4alpha (HNF-4alpha), an important mediator of EPO expression in hepatocytes, by inhibiting the auto-/paracrine signalling of transforming growth factor-beta1. PHD2 also regulates HIF-independent pathways by interacting with other substrates. In HepG2 cells, PHD2 suppresses the activity of TGF-beta1 pathway and consequently maintains the expression of hepatocyte nuclear factor-4alpha (HNF-4alpha), an important transcription factor promoting the erythropoietin (EPO) expression in hepatocytes. PHD2 represents a potential contributing factor for hepatocellular carcinoma-associated erythrocytosis. Erythrocytosis generally leads to elevated blood viscosity and is a significant risk factor for lung artery thromboembolism, a life-threatening condition. The ability of some HCC cells to secrete EPO, a glycoprotein hormone which promotes erythropoiesis, contributes to HCC-associated erythrocytosis); Homo sapiens [Sun 2015]
- physiological function (hypoxia-inducible factor (HIF) is a transcriptional complex that plays a central role in the regulation of gene expression by oxygen. In oxygenated and iron replete cells, HIF-alpha subunits are rapidly destroyed by a mechanism that involves ubiquitylation by the von Hippel-Lindau tumor suppressor (pVHL) E3 ligase complex. This process is suppressed by hypoxia and iron chelation, allowing transcriptional activation. The interaction between human pVHL and a specific domain of the HIF-1alpha subunit is regulated through hydroxylation of a proline residue (HIF-1alpha P564) by HIF-alpha prolyl-hydroxylase (HIF-PH). HIF-PH functions directly as a cellular oxygen sensor. Exposure of cells to dimethyl-oxalylglycine, that penetrates cells readily, results in rapid induction of HIF-1alpha); Homo sapiens [Jaakkola 2001]
- physiological function (hypoxia-inducible factor prolyl hydroxylase 2 is a direct regulator of epidermal growth factor receptor signaling in breast cancer); Homo sapiens [Kozlova 2017]
- physiological function (in cultured mammalian cells, inappropriate accumulation of hypoxia-inducible factor caused by forced expression of the hypoxia-inducible factor-1alpha subunit under normoxic conditions is attenuated by coexpression of HIF prolyl hydroxylase. Suppression of HIF prolyl hydroxylase in cultured Drosophila melanogaster cells by RNA interference results in elevated expression of a hypoxia-inducible gene (LDH, encoding lactate dehydrogenase) under normoxic conditions. HIF prolyl hydroxylase is an essential component of the pathway through which cells sense oxygen); Homo sapiens [Bruick 2001]
- physiological function (in cultured mammalian cells, inappropriate accumulation of hypoxia-inducible factor caused by forced expression of the hypoxia-inducible factor-1alpha subunit under normoxic conditions is attenuated by coexpression of HIF prolyl. Suppression of HIF prolyl in cultured Drosophila melanogaster cells by RNA interference results in elevated expression of a hypoxia-inducible gene (LDH, encoding lactate dehydrogenase) under normoxic conditions. HIF prolyl is an essential component of the pathway through which cells sense oxygen); Homo sapiens [Bruick 2001]
- physiological function (isoform PHD3 is involved in the maintenance of key cellular functions including glycolysis and protein synthesis in clear cell renal cell carcinoma. The enzyme regulates ribosomal subunits and protein translation in clear cell renal cell carcinoma); Homo sapiens [Miikkulainen 2017]
- physiological function (isoform PHD3 plays important roles in hypoxia response and early embryo development of Megalobrama amblycephala); Megalobrama amblycephala [Chen 2016]
- physiological function (key enzyme in activation of the hypoxia-inducible factor (HIF) pathway, a critical step in the transcriptional response to hypoxia. The enzyme is involved in the HIF-1alpha signalling network, overview); Homo sapiens [Nguyen 2013]
- physiological function (prolyl 4-hydroxylases (P4Hs) catalyze post-translational hydroxylation of peptidyl proline residues); Homo sapiens [Myllykoski 2021]
- physiological function (prolyl hydroxylases inactivate hypoxia-inducible factor-1alpha by hydroxylation, PHD isozymes play an integral role in oxygen homeostasis. HIF-1alpha is an important regulation factor in the histiocyte under hypoxia conditions); Homo sapiens [Geng 2011]
- physiological function (the HIF prolyl 4-hydroxylases (HIF-P4H) controls hypoxia-inducible factor (HIF), a powerful mechanism regulating cellular adaptation to decreased oxygenation. HIF-P4H-2 plays a major role in the regulation of hypoxic signalling in murine jejunum epithelium); Mus musculus [Dengler 2021]
- physiological function (the HIF-PHDs (PHD1, PHD2, and PHD3, also known as EGLN2, EGLN1, and EGLN3, respectively) are a family of dioxygenases that use non-mitochondrial molecular oxygen as a cosubstrate in the hydroxylation of two residues, in what is termed the oxygen-dependent degradation domain of the HIFalpha isoform (Pro402 and Pro564 on HIF-1alpha). Hydroxylation of oxygen-dependent degradation domain of the HIFalpha isoform residues Pro402 and Pro564 renders the HIFalpha subunit as a target for the von Hipple Lindau protein, which recruits an E3 ubiquitin ligase complex that ubiquitinates HIF, leading to its proteasomal degradation. This process is prevented in hypoxia, leading to the rapid stabilization of HIFalpha, which is then free to translocate to the nucleus, to bind to HIF1beta/aryl hydrocarbon receptor nuclear translocator, and to form the transcriptionally active HIF complex. Isozyme PHD3 is proposed to play a role in a negative-feedback loop, curtailing the HIF-dependent response in prolonged hypoxia, presumably, to prevent excessive angiogenesis and other adaptive processes); Mus musculus [Taylor 2014]
- physiological function (the prolyl hydroxylases control the abundance of hypoxia-inducible factor through oxygen-dependent hydroxylation of specific proline residues in hypoxia-inducible factor proteins, triggering subsequent ubiquitination and proteasomal degradation); Homo sapiens [Pappalardi 2011]
- physiological function (the prolyl hydroxylases control the abundance of hypoxia-inducible factor through oxygen-dependent hydroxylation of specific proline residues in hypoxia-inducible factor proteins, triggering subsequent ubiquitination and proteasomal degradation. Differential regulation of HIF1alpha and HIF2alpha at the NODDD site by PHD2); Homo sapiens [Pappalardi 2011]
- physiological function HIF transcriptional activity is controlled by the asparaginyl hydroxylase factor inhibiting HIF-1, FIH; Homo sapiens [Cavadas 2013]
- physiological function oxygen deprivation (hypoxia) is a common feature of solid tumors in advanced stages. The primary cellular transcriptional responses to hypoxia are mainly mediated by the transcription factor hypoxia-inducible factor (HIF). HIF consists of an oxygen-labile alpha-subunit (HIF-1alpha, HIF-2alpha) and a stable beta-subunit (ARNT). Prolyl-4-hydroxylase 2 (PHD2) is an important mediator of the oxygen-dependent degradation of HIF-alpha subunits. Prolyl-4-hydroxylase 2 enhances hypoxia-induced glioblastoma cell death by regulating the gene expression of hypoxia-inducible factor-alpha. In the glioblastoma cells, PHD2 maintains the gene expression of HIF-1alpha in dependence of nuclear factor kappaB and suppresses the gene expression of HIF-2alpha through HIF-1alpha. The PHD2-mediated degradation of HIF-1alpha and HIF-2alpha seems less important. PHD2 maintains the gene expression of the NFkappaB subunit p50 in glioblastoma cells. PHD2 enhances hypoxia-induced glioblastoma cell death by modulating the expression of the HIF target genes glucose transporter 1, vascular endothelial growth factor-A and Bcl-2 binding protein 3. PHD2 inhibits the adaptation of glioblastoma cells to hypoxia by regulating the HIF-alpha subunits in a non-canonical way. But exogenous PHD2 has no impact on the gene expression of HIF-1alpha and HIF-2alpha in glioblastoma cells; Homo sapiens [Sun 2014]

Expression:
- the expression of prolyl 4-hydroxylase domain protein 3 (PHD3) increases under hypoxia. Fibrosis improves when PHD3 is overexpressed (up-regulated); Mus musculus [Tong 2019]
- up-regulated (after hypoxia treatment the enzyme expression is significantly increased in all analyzed tissues); Megalobrama amblycephala [Chen 2016]
- up-regulated (at 8 weeks of age the Hif-p4h isoforms 1, 2 and 3 are expressed in the jejunum epithelium at similar levels of 27, 35 and 29 copies/fg RNA. At 3 and 16 weeks of age, Hif-p4h-3 seems to have a slightly higher expression level than the other two isoforms. The caecum epithelium, Hif-p4h-2 has the highest abundance (109 copies/fg RNA input at 8 weeks of age) of the Hif-p4h isoforms, which is significantly higher when compared to Hif-p4h-3 (39 copies/fg RNA input). In the colon epithelium Hif-p4h-2 mRNA has the highest abundance (44 copies/fg RNA input) among the Hif-p4h isoforms, which is significantly higher than that of Hif-p4h-1 (18 copies/fg RNA input) and Fih1 (15 copies/fg RNA input), while the difference between the Hif-p4h-2 and Hif-p4h-3 (30 copies/fg RNA input) mRNA levels do not reach statistical significance); Mus musculus [Dengler 2021]
- up-regulated (isozyme PHD3 is induced in cells in hypoxia in a HIF-dependent manner and plays a role in a negative-feedback loop); Mus musculus [Taylor 2014]

Localisation:
- endoplasmic reticulum (the enzyme is composed of an N-terminal cytoplasmic tail, a membrane-anchoring transmembrane helix, and a unique combination of a Ca2+-binding EF domain and a catalytic domain that is located within the ER lumen membrane); Homo sapiens [Myllykoski 2021]

Source tissue:
- 786-O cell; Homo sapiens [Miikkulainen 2017]
- blood; Megalobrama amblycephala, Mus musculus [Chen 2016, Arsenault 2016]
- brain; Megalobrama amblycephala, Mus musculus [Chen 2016, Chan 2015]
- brain (expression level of of HIF-P4H-3 mRNA is highest in the adult heart, brain, placenta, lung, and skeletal muscle and in the fetal heart, spleen, and skeletal muscle); Homo sapiens [Hirsila 2003]
- brain (the level of HIF-P4H-1 mRNA expression is highest in the adult brain, placenta, lung, and kidney); Homo sapiens [Hirsila 2003]
- brain (the levels of HIF-P4H-2 mRNA expression is highest in the adult heart, brain, lung, and liver and in the fetal brain, heart, spleen, and skeletal muscle); Homo sapiens [Hirsila 2003]
- breast carcinoma cell; Homo sapiens [Kozlova 2017]
- cerebral cortical neuron; Homo sapiens [Badawi 2017]
- clear cell renal cell carcinoma cell; Homo sapiens [Miikkulainen 2017]
- colonic epithelium; Mus musculus [Dengler 2021]
- commercial preparation (C-terminal domain and N-terminal domain of PDH2); Homo sapiens [Pektas 2013]
- embryo (detected only in the initial stages of embryo development); Megalobrama amblycephala [Chen 2016]
- endothelium; Mus musculus [Kapitsinou 2016]
- erythrocyte; Mus musculus [Arsenault 2016]
- gill; Megalobrama amblycephala, Mytilus galloprovincialis [Chen 2016, Giannetto 2015]
- glioblastoma cell; Homo sapiens [Sun 2014]
- heart; Megalobrama amblycephala [Chen 2016]
- heart (expression level of of HIF-P4H-3 mRNA is highest in the adult heart, brain, placenta, lung, and skeletal muscle and in the fetal heart, spleen, and skeletal muscle); Homo sapiens [Hirsila 2003]
- heart (the levels of HIF-P4H-2 mRNA expression is highest in the adult heart, brain, lung, and liver and in the fetal brain, heart, spleen, and skeletal muscle); Homo sapiens [Hirsila 2003]
- HEK-293 cell; Homo sapiens [Nguyen 2013]
- HeLa cell; Homo sapiens [Chan 2015]
- HEP-3B cell; Homo sapiens [Hong 2014, Chan 2015]
- Hep-G2 cell; Homo sapiens [Nguyen 2013, Sun 2015]
- Hepa-RG cell; Homo sapiens [BRENDA reference 764560]
- hepatocellular carcinoma cell; Homo sapiens [Sun 2015]
- intervertebral disc; Homo sapiens, Rattus norvegicus [Li 2015]
- intestine; Megalobrama amblycephala [Chen 2016]
- jejunum; Mus musculus [Dengler 2021]
- kidney; Megalobrama amblycephala [Chen 2016]
- kidney (the level of HIF-P4H-1 mRNA expression is highest in the adult brain, placenta, lung, and kidney); Homo sapiens [Hirsila 2003]
- liver; Mus musculus [Chan 2015]
- liver (high expression); Megalobrama amblycephala [Chen 2016]
- liver (the levels of HIF-P4H-2 mRNA expression is highest in the adult heart, brain, lung, and liver and in the fetal brain, heart, spleen, and skeletal muscle); Homo sapiens [Hirsila 2003]
- lung (expression level of of HIF-P4H-3 mRNA is highest in the adult heart, brain, placenta, lung, and skeletal muscle and in the fetal heart, spleen, and skeletal muscle); Homo sapiens [Hirsila 2003]
- lung (the level of HIF-P4H-1 mRNA expression is highest in the adult brain, placenta, lung, and kidney); Homo sapiens [Hirsila 2003]
- lung (the levels of HIF-P4H-2 mRNA expression is highest in the adult heart, brain, lung, and liver and in the fetal brain, heart, spleen, and skeletal muscle); Homo sapiens [Hirsila 2003]
- macrophage; Mus musculus [Taylor 2014]
- MCF-7 cell; Homo sapiens [Chan 2015]
- MDA-MB-231 cell; Homo sapiens [Kozlova 2017]
- mesenchymal stem cell; Homo sapiens [Fan 2014]
- muscle; Megalobrama amblycephala [Chen 2016]
- nucleus pulposus (NP cell); Homo sapiens, Rattus norvegicus [Li 2015]
- placenta (expression level of of HIF-P4H-3 mRNA is highest in the adult heart, brain, placenta, lung, and skeletal muscle and in the fetal heart, spleen, and skeletal muscle); Homo sapiens [Hirsila 2003]
- placenta (the level of HIF-P4H-1 mRNA expression is highest in the adult brain, placenta, lung, and kidney); Homo sapiens [Hirsila 2003]
- pyloric cecum; Mus musculus [Dengler 2021]
- RCC-4 cell; Homo sapiens [Chan 2015]
- SH-SY5Y cell; Homo sapiens [Osipyants 2017, Badawi 2017, Osipyants 2018]
- skeletal muscle (expression level of of HIF-P4H-3 mRNA is highest in the adult heart, brain, placenta, lung, and skeletal muscle and in the fetal heart, spleen, and skeletal muscle); Homo sapiens [Hirsila 2003]
- skeletal muscle (the levels of HIF-P4H-2 mRNA expression is highest in the adult heart, brain, lung, and liver and in the fetal brain, heart, spleen, and skeletal muscle); Homo sapiens [Hirsila 2003]
- spleen; Megalobrama amblycephala [Chen 2016]
- spleen (expression level of of HIF-P4H-3 mRNA is highest in the adult heart, brain, placenta, lung, and skeletal muscle and in the fetal heart, spleen, and skeletal muscle); Homo sapiens [Hirsila 2003]
- spleen (the levels of HIF-P4H-2 mRNA expression is highest in the adult heart, brain, lung, and liver and in the fetal brain, heart, spleen, and skeletal muscle); Homo sapiens [Hirsila 2003]
- U-138MG cell; Homo sapiens [Sun 2014]
- U-343MG cell; Homo sapiens [Sun 2014]
- U-87MG cell; Homo sapiens [Sun 2014]
- U2-OS cell; Homo sapiens [Masson 2012]
- U2OS cell; Homo sapiens [Chan 2015]

References:
[Hirsila 2003] Hirsila, M.; Koivunen, P.; Gunzler, V.; Kivirikko, K.I.; Myllyharju, J. Characterization of the human prolyl 4-hydroxylases that modify the hypoxia-inducible factor (2003), J. Biol. Chem., 278, 30772-30780.
[Ivan 2001] Ivan, M.; Kondo, K.; Yang, H.F.; Kim, W.; Valiando, J.; Ohh, M.; Salic, A.; Asara, J.M.; Lane, W.S.; Kaelin, W.G. HIF alpha targeted for VHL-mediated destruction by proline hydroxylation: Implications for O2 sensing (2001), Science, 292, 464-468.
[Jaakkola 2001] Jaakkola, P.; Mole, D.R.; Tian, Y.M.; Wilson, M.I.; Gielbert, J.; Gaskell, S.J.; von Kriegsheim, A.; Hebestreit, H.F.; Mukherji, M.; Schofield, C.J.; Maxwell, P.H.; Pugh, C.W.; Ratcliffe, P.J. Targeting of HIF-alpha to the von Hippel-Lindau ubiquitylation complex by O2-regulated prolyl hydroxylation (2001), Science, 292, 468-472.
[Bruick 2001] Bruick, R.K.; McKnight, S.L. A conserved family of prolyl-4-hydroxylases that modify HIF (2001), Science, 294, 1337-1340.
[Pappalardi 2011] Pappalardi, M.B.; McNulty, D.E.; Martin, J.D.; Fisher, K.E.; Jiang, Y.; Burns, M.C.; Zhao, H.; Ho, T.; Sweitzer, S.; Schwartz, B.; Annan, R.S.; Copeland, R.A.; Tummino, P.J.; Luo, L. Biochemical characterization of human HIF hydroxylases using HIF protein substrates that contain all three hydroxylation sites (2011), Biochem. J., 436, 363-369.
[Cavadas 2013] Cavadas, M.A.; Nguyen, L.K.; Cheong, A. Hypoxia-inducible factor (HIF) network: insights from mathematical models (2013), Cell Commun. Signal., 11, 42.
[Masson 2012] Masson, N.; Singleton, R.S.; Sekirnik, R.; Trudgian, D.C.; Ambrose, L.J.; Miranda, M.X.; Tian, Y.M.; Kessler, B.M.; Schofield, C.J.; Ratcliffe, P.J. The FIH hydroxylase is a cellular peroxide sensor that modulates HIF transcriptional activity (2012), EMBO Rep., 13, 251-257.
[Nguyen 2013] Nguyen, L.K.; Cavadas, M.A.; Scholz, C.C.; Fitzpatrick, S.F.; Bruning, U.; Cummins, E.P.; Tambuwala, M.M.; Manresa, M.C.; Kholodenko, B.N.; Taylor, C.T.; Cheong, A. A dynamic model of the hypoxia-inducible factor 1alpha (HIF-1alpha) network (2013), J. Cell Sci., 126, 1454-1463.
[Geng 2011] Geng, Z.; Zhu, J.; Cao, J.; Geng, J.; Song, X.; Zhang, Z.; Bian, N.; Wang, Z. Effects of polynitrogen compounds on the activity of recombinant human HIF-1alpha prolyl hydroxylase 3 in E. coli (2011), J. Inorg. Biochem., 105, 391-399.
[Pektas 2013] Pektas, S.; Knapp, M.J. Substrate preference of the HIF-prolyl hydroxylase-2 (PHD2) and substrate-induced conformational change (2013), J. Inorg. Biochem., 126, 55-60.
[Chen 2016] Chen, N.; Huang, C.H.; Chen, B.X.; Liu, H.; Wang, W.M.; Gul, Y.; Wang, H.L. Alternative splicing transcription of Megalobrama amblycephala HIF prolyl hydroxylase PHD3 and up-regulation of PHD3 by HIF-1alpha (2016), Biochem. Biophys. Res. Commun., 469, 737-742 .
[Pektas 2015] Pektas, S.; Taabazuing, C.Y.; Knapp, M.J. Increased turnover at limiting O2 concentrations by the Thr387 -> Ala variant of HIF-prolyl hydroxylase PHD2 (2015), Biochemistry, 54, 2851-2857 .
[Osipyants 2017] Osipyants, A.; Smirnova, N.; Khristichenko, A.; Hushpulian, D.; Nikulin, S.; Chubar, T.; Zakhariants, A.; Tishkov, V.; Gazaryan, I.; Poloznikov, A. Enzyme–substrate reporters for evaluation of substrate specificity of HIF prolyl hydroxylase isoforms (2017), Biochemistry, 82, 1207-1214 .
[Fan 2014] Fan, L.; Li, J.; Yu, Z.; Dang, X.; Wang, K. The hypoxia-inducible factor pathway, prolyl hydroxylase domain protein inhibitors, and their roles in bone repair and regeneration (2014), BioMed Res. Int., 2014, 239356 .
[Hong 2014] Hong, Y.R.; Kim, H.T.; Ro, S.; Cho, J.M.; Lee, S.H.; Kim, I.S.; Jung, Y.H. Discovery of novel 2-[2-(3-hydroxy-pyridin-2-yl)-thiazol-4-yl]-acetamide derivatives as HIF prolyl 4-hydroxylase inhibitors; SAR, synthesis and modeling evaluation (2014), Bioorg. Med. Chem. Lett., 24, 3142-3145 .
[Miikkulainen 2017] Miikkulainen, P.; Hoegel, H.; Rantanen, K.; Suomi, T.; Kouvonen, P.; Elo, L.L.; Jaakkola, P.M. HIF prolyl hydroxylase PHD3 regulates translational machinery and glucose metabolism in clear cell renal cell carcinoma (2017), Cancer Metab., 5, 5-5 .
[Badawi 2017] Badawi, Y.; Shi, H. Relative contribution of prolyl hydroxylase-dependent and -independent degradation of HIF-1alpha by proteasomal pathways in cerebral ischemia (2017), Front. Neurosci., 11, 239 .
[Wang 2015] Wang, L.; Cui, S.; Ma, L.; Kong, L.; Geng, X. Current advances in the novel functions of hypoxia-inducible factor and prolyl hydroxylase in invertebrates (2015), Insect Mol. Biol., 24, 634-648 .
[Giannetto 2015] Giannetto, A.; Maisano, M.; Cappello, T.; Oliva, S.; Parrino, V.; Natalotto, A.; De Marco, G.; Barberi, C.; Romeo, O.; Mauceri, A.; Fasulo, S. Hypoxia-inducible factor alpha and Hif-prolyl hydroxylase characterization and gene expression in short-time air-exposed Mytilus galloprovincialis (2015), Mar. Biotechnol., 17, 768-781 .
[Kapitsinou 2016] Kapitsinou, P.P.; Rajendran, G.; Astleford, L.; Michael, M.; Schonfeld, M.P.; Fields, T.; Shay, S.; French, J.L.; West, J.; Haase, V.H. The endothelial prolyl-4-hydroxylase domain 2/hypoxia-inducible factor 2 axis regulates pulmonary artery pressure in mice (2016), Mol. Cell. Biol., 36, 1584-1594 .
[Arsenault 2016] Arsenault, P.R.; Song, D.; Chung, Y.J.; Khurana, T.S.; Lee, F.S. The zinc finger of prolyl hydroxylase domain protein 2 is essential for efficient hydroxylation of hypoxia-inducible factor alpha (2016), Mol. Cell. Biol., 36, 2328-2343 .
[Kozlova 2017] Kozlova, N.; Wottawa, M.; Katschinski, D.M.; Kristiansen, G.; Kietzmann, T. Hypoxia-inducible factor prolyl hydroxylase 2 (PHD2) is a direct regulator of epidermal growth factor receptor (EGFR) signaling in breast cancer (2017), Oncotarget, 8, 9885-9898 .
[Chan 2015] Chan, M.C.; Atasoylu, O.; Hodson, E.; Tumber, A.; Leung, I.K.; Chowdhury, R.; Gomez-Perez, V.; Demetriades, M.; Rydzik, A.M.; Holt-Martyn, J.; Tian, Y.M.; Bishop, T.; Claridge, T.D.; Kawamura, A.; Pugh, C.W.; Ratcliffe, P.J.; Schofield, C.J. Potent and selective triazole-based inhibitors of the hypoxia-inducible factor prolyl-hydroxylases with activity in the murine brain (2015), PLoS ONE, 10, e0132004 .
[Sun 2014] Sun, W.; Jelkmann, W.; Depping, R. Prolyl-4-hydroxylase 2 enhances hypoxia-induced glioblastoma cell death by regulating the gene expression of hypoxia-inducible factor-alpha (2014), Cell Death Dis., 5, e1322 .
[Sun 2015] Sun, W.; Kosyna, F.K.; Jelkmann, W.; Depping, R. Prolyl-4-hydroxylase 2 potentially contributes to hepatocellular carcinoma-associated erythrocytosis by maintaining hepatocyte nuclear factor-4alpha expression (2015), Cell. Physiol. Biochem., 37, 2257-2264 .
[Li 2015] Li, J.; Yuan, W.; Jiang, S.; Ye, W.; Yang, H.; Shapiro, I.M.; Risbud, M.V. Prolyl-4-hydroxylase domain protein 2 controls NF-kappaB/p65 transactivation and enhances the catabolic effects of inflammatory cytokines on cells of the nucleus pulposus (2015), J. Biol. Chem., 290, 7195-7207 .
[Taylor 2014] Taylor, C.T.; Scholz, C.C. A PHD in macrophage survival (2014), J. Leukoc. Biol., 96, 365-375 .
[Osipyants 2018] Osipyants, A.I.; Poloznikov, A.A.; Smirnova, N.A.; Hushpulian, D.M.; Khristichenko, A.Y.; Chubar, T.A.; Zakhariants, A.A.; Ahuja, M.; Gaisina, I.N.; Thomas, B.; Brown, A.M.; Gazaryan, I.G.; Tishkov, V.I. L-ascorbic acid A true substrate for HIF prolyl hydroxylase? (2018), Biochimie, 147, 46-54 .
[Tong 2019] Tong, J.; Yu, F.C.; Li, Y.; Wei, Q.; Li, C.; Zhen, P.; Zhang, G. Prolyl 4-hydroxylase domain protein 3-inhibited smooth-muscle-cell dedifferentiation improves cardiac perivascular fibrosis induced by obstructive sleep apnea (2019), BioMed Res. Int., 2019, 9174218 .
[BRENDA reference 764560] BRENDA reference 764560 
[Dengler 2021] Dengler, F.; Sova, S.; Salo, A.M.; Maeki, J.M.; Koivunen, P.; Myllyharju, J. Expression and roles of individual HIF prolyl 4-hydroxylase isoenzymes in the regulation of the hypoxia response pathway along the murine gastrointestinal epithelium (2021), Int. J. Mol. Sci., 22, 4038 .
[Myllykoski 2021] Myllykoski, M.; Sutinen, A.; Koski, M.; Kallio, J.; Raasakka, A.; Myllyharju, J.; Wierenga, R.; Koivunen, P. Structure of transmembrane prolyl 4-hydroxylase reveals unique organization of EF and dioxygenase domains (2021), J. Biol. Chem., 296, 100197 .